Dab1 (MGI:MGI:108554)
Organism: Mus musculus
Type: Gene Ontology causal activity model

Annotated activities:
- Dab1 acts causally upstream of or within radial glia guided migration of Purkinje cell [PMID 24210661]
- Dab1 acts causally upstream of or within dendrite development (occurs in CNS neuron (sensu Vertebrata); occurs in hippocampus) [PMID 14715136]
- Dab1 acts causally upstream of or within neuron migration (occurs in hippocampus; results in movement of neuron) [PMID 8875886]
- Dab1 acts causally upstream of or within positive regulation of protein kinase activity [PMID 12526740]
- Dab1 acts causally upstream of or within Golgi localization (occurs in CNS neuron (sensu Vertebrata); occurs in hippocampus) [PMID 21111240]
- Dab1 acts causally upstream of or within neuron migration (occurs in hindbrain; results in movement of motor neuron) [PMID 15703280]
- Dab1 acts causally upstream of or within dendrite development (occurs in hippocampus; occurs in CNS neuron (sensu Vertebrata)) [PMID 14715136]
- Dab1 acts causally upstream of or within cerebral cortex radially oriented cell migration [PMID 24210661]
- Dab1 acts causally upstream of or within cerebral cortex radially oriented cell migration (occurs in dentate gyrus; results in movement of pyramidal neuron) [PMID 9338785]
- Dab1 acts causally upstream of or within neuron migration (occurs in cerebral cortex; results in movement of CNS neuron (sensu Vertebrata)) [PMID 15091337]
- Dab1 acts causally upstream of or within cerebellum structural organization (occurs in cerebellum) [PMID 9338785]
- Dab1 acts causally upstream of or within negative regulation of cell adhesion [PMID 15091337]
- Dab1 acts causally upstream of or within adult walking behavior [PMID 8875886]
- Dab1 acts causally upstream of or within cerebral cortex radially oriented cell migration (occurs in hippocampus layer; results in movement of pyramidal neuron) [PMID 9338785]
- Dab1 acts causally upstream of or within cell-cell adhesion involved in neuronal-glial interactions involved in cerebral cortex radial glia guided migration [PMID 15091337]
- Dab1 acts causally upstream of or within hippocampus development [PMID 18477607]
- Dab1 acts causally upstream of or within positive regulation of neuron differentiation [PMID 18848628]
- Dab1 acts causally upstream of or within cerebral cortex cell migration (occurs in cerebral cortex; results in movement of CNS neuron (sensu Vertebrata)) [PMID 15249135]
- Dab1 acts causally upstream of or within cerebral cortex radially oriented cell migration (occurs in neocortex layer; results in movement of CNS neuron (sensu Vertebrata)) [PMID 9338785]
- Dab1 acts causally upstream of or within small GTPase-mediated signal transduction [PMID 15062102]
- Dab1 acts causally upstream of or within neuron migration (occurs in cerebellum; results in movement of neuron) [PMID 8875886]
- Dab1 acts causally upstream of or within neuron migration [PMID 11226314]
- Dab1 acts causally upstream of or within radial glia guided migration of Purkinje cell (occurs in cerebellum layer; results in movement of Purkinje cell) [PMID 9338785]
- Dab1 acts causally upstream of or within negative regulation of axonogenesis [PMID 21111240]
- Dab1 acts causally upstream of or within negative regulation of astrocyte differentiation [PMID 18848628]
- Dab1 acts causally upstream of or within negative regulation of receptor signaling pathway via JAK-STAT [PMID 18848628]
- Dab1 has protein binding; input Crk [PMID 15062102]
- Dab1 has protein binding; input Crkl [PMID 15062102]
- Dab1 has protein binding; input Vldlr [PMID 15249135]
- Dab1 has protein binding; input Socs7 [PMID 24210661]
- Dab1 has protein binding; input Dab2ip [PMID 12877983]
- Dab1 has protein binding; input Cul5 [PMID 24210661]
Other statements:
- CNS neuron (sensu Vertebrata)
- Dab1 (located in perinuclear region of cytoplasm) [PMID 14578885]